# CENPB
Organism: Homo sapiens

Complexes listed under this subunit:
- CENPB x4 [PDB; PDB:1ufi]
- CENPB x2, NTMT2 x2 [PDB; PDB:6kdr]